Curated chemical-gene interactions, Comparative Toxicogenomics Database
Organism: Homo sapiens

The compound results in increased expression of mRNA:
- ABCB6, ABCB9, ABHD4, AGRN, AK4, AKR1C2, ALDH1A3, ALDOA, ASNS, AURKB, AXL, BAX, BHLHE40, BTG2, C8orf58, CAMKK2, CCNE2, CDKN1A, CERS5, CMBL, CTSC, CTTN, CYP1A2, DDIT3, DDIT4, DGKA, DNAJB2, DNAJB9, DNMBP, DPM3, DUSP22, EIF1, ELF4, ENO2, ERO1A, EXOC7, FAM89A, FBXO22, FOSL1, GARS1, GCLM, GDF15, GPAT3, GPR88, GSR, HSPA1B, IARS1, IGF2R, INKA2, INSIG2, KEAP1, KRT15, KRT19, LAMA3, MAFG, MDM2, MT2A, MTFP1, NCAPD2, NPY1R, NTPCR, PDIA5, PHGDH, PHLDA3, PMEPA1, PPFIBP1, PRC1, PSAT1, PYCR1, RAB31, RFFL, RIT1, RLF, RPS27L, RRP12, SARS1, SERTAD1, SESN1, SFN, SIAH2, SIVA1, SLC1A5, SLC25A20, SLC2A1, SLC3A2, SLC7A5, SPSB1, SQSTM1, SRXN1, TALDO1, TBXAS1, TIGAR, TLR4, TNFAIP8, TNFRSF10B, TNFSF9, TOP1, TP53I3, TP53INP1, TP53TG1, TRAFD1, TRIAP1, TXN, TXNRD1, UBE2G2, UNKL, USP3, VARS1, WARS1, XPC, ZMAT3 (PMID 25596134)
- CYP3A4 (PMID 18839173)

The compound results in decreased expression of mRNA:
- ABCG1, ACSL1, ANKRA2, ARLN, ATOSA, ATXN1, BCAT1, BNIP3, BRD2, CARS1, CCDC90B, CCNG2, CTDP1, CYP1A1, CYP1B1, DDX17, DLX1, DNAI3, EFNA1, EIF3C, ELK4, ENOSF1, EP400, FABP3, FAM162A, MIMS2, FBXO30, FECH, FLVCR2, GCLC, GPR87, HERC3, IDS, ITFG2, KAT6B, KDM3A, LMCD1, LTN1, ME1, MTDH, MXI1, NEDD9, NIN, NQO1, NUAK1, OSGIN1, P4HA1, PANK1, PDE8A, PDK1, PIDD1, PODXL, PPIG, PPM1D, PRDM1, PSPC1, PYGL, RNF121, RO60, RRM2B, RSRC2, SH3TC1, SIPA1L2, SLC12A8, SLC6A9, SON, SRD5A3, SULF2, TARS1, TFAP2A, THBS2, TIMM17B, TMEM94, TMTC2, TSPAN12, WWC2, ZNF561 (PMID 25596134)

The compound affects the expression of mRNA:
- ALS2CL, ARHGEF10, CDK6, CTH, ITGB1, NREP, PRKAB1, PRKAB2, YEATS2 (PMID 25596134)
- HLA-A, HLA-B, HLA-G, MR1 (PMID 25811541)

The compound affects the activity of protein:
- AHR, ATF4, HIF1A, NFE2L2, PPARG, TP53, XBP1 (PMID 25596134)

The compound results in increased expression of protein:
- ABCB1 (PMID 20041327)
- B2M (PMID 8625085)

The compound results in decreased expression of protein:
- BGLAP (PMID 1525342)

The compound results in increased expression of:
- FASLG (PMID 16453328)

The compound results in decreased activity of protein:
- GPX3 (PMID 9851889)

The compound results in increased secretion of protein:
- IL19 (PMID 24714768)

The compound results in increased activity of protein:
- NR1I2 (PMID 20041327)

Interactions in context:
- [the compound results in increased activity of NR1I2 protein] which results in increased expression of ABCB1 mRNA (PMID 20041327)
- NR1I2 protein promotes the reaction [the compound results in increased expression of ABCB1 protein] (PMID 20041327)
- [the compound co-treated with Mesna] results in increased expression of AVP protein (PMID 2261371)
- BCL2 protein inhibits the reaction [the compound results in increased activity of CASP9 protein] (PMID 11723234)
- CYP1A1 protein results in increased susceptibility to the compound (PMID 20507880)
- CYP2A6 protein affects the hydroxylation of the compound (PMID 12136253)
- CYP2B6 protein affects the metabolism of the compound (PMID 15875221)
- CYP2B6 results in increased susceptibility to the compound (PMID 9766669)
- POR promotes the reaction [CYP2B6 results in increased susceptibility to the compound] (PMID 9766669)
- CYP2C18 results in increased activity of the compound (PMID 9241661)
- CYP2C18 results in increased metabolism of the compound (PMID 15301741)
- CYP2C18 results in increased susceptibility to the compound (PMID 15301741, 9766669)
- POR promotes the reaction [CYP2C18 results in increased susceptibility to the compound] (PMID 9766669)
- CYP2C19 protein results in increased susceptibility to the compound (PMID 20507880)
- CYP2C19 results in increased activity of the compound (PMID 9241661)
- CYP2C8 results in increased activity of the compound (PMID 9241661)
- CYP2C9 protein results in increased susceptibility to the compound (PMID 20507880)
- CYP2C9 results in increased activity of the compound (PMID 9241661)
- CYP2D6 protein results in increased susceptibility to the compound (PMID 20507880)
- CYP3A4 gene mutant form results in decreased ethylation of the compound (PMID 15821045)
- CYP3A4 protein affects the degradation of the compound (PMID 12136253)
- CYP3A4 protein affects the hydroxylation of the compound (PMID 12136253)
- CYP3A4 protein affects the metabolism of the compound (PMID 15875221)
- CYP3A4 protein results in decreased ethylation of the compound (PMID 15821045)
- CYP3A4 protein results in increased susceptibility to the compound (PMID 20507880)
- CYP3A4 results in increased susceptibility to the compound (PMID 9766669)
- CYP3A5 protein affects the metabolism of the compound (PMID 15875221)
- CYP3A5 protein results in decreased ethylation of the compound (PMID 15821045)
- GSTP1 gene polymorphism affects the susceptibility to the compound (PMID 12868187)
- GSTP1 gene polymorphism results in increased susceptibility to the compound (PMID 16282887)
- the compound binds to and results in increased activity of NR1I2 protein (PMID 18839173)
- TOP2A results in decreased susceptibility to [Carboplatin co-treated with Etoposide co-treated with the compound] (PMID 11325482)

Effects on cell and tissue processes:
- the compound results in increased positive regulation of cell death, in Bone and Bones, Osteocytes, Cell Line, Tumor (PMID 25078587)
- [Methotrexate results in decreased response to antineoplastic agent] which results in decreased susceptibility to the compound, in Bone and Bones, Osteocytes, Cell Line, Tumor (PMID 25078587)

Compound: Ifosfamide (MeSH D007069)
